Quinoline Alkaloid Biosynthesis (MetaCyc pathway class)

ModelSEED biochemistry holds 13 reactions in this class.

Broader classes: Alkaloid Biosynthesis; Nitrogen-Containing Secondary Compound Biosynthesis; Secondary Metabolite Biosynthesis

Pathways whose reactions all fall in this class (2):
- camptothecin biosynthesis (6 reactions)
- cinchona alkaloids biosynthesis (7 reactions)